KIT: pathway-derived functional interactions
Reactome functional interaction network. Organism: Homo sapiens.

KIT acts on [activation, catalysis] VAV1.
KIT acts on [activation, same complex, shared input] FER, GRB10, GRB2, JAK2, LYN, PIK3CA, PIK3R1, SH2B2, SH2B3, SOCS1, SOS1, STAT3, TEC.
KIT acts on [activation] AIMP1, AIMP2, DARS1, DOK1, EEF1E1, EPRS1, GAB1, IARS1, KARS1, LARS1, MAPK1, MAPK3, MAPK8, MARS1, MATK, MITF, PIK3C2B, PTPRO, QARS1, RARS1, RPS6KA1, RPS6KB1, SHC1, SNAI2, STAP1.
KIT acts on [catalysis] HRAS, KRAS, NRAS.
KIT acts on and is acted on by [catalysis, same complex, same reaction, shared input] KITLG.
KIT is acted on by [activation] IL1RAP, IL1RL1, IL33, IRAK1, IRAK4, MYD88, TRAF6.
KIT is acted on by [catalysis, same complex, same reaction, shared input] PRKCA.
KIT is acted on by [expression control] SP1.
KIT is functionally linked, without direction, to [same complex, same reaction, shared input] EPO, EPOR.
KIT is functionally linked, without direction, to [same complex, shared input] CBL, CHEK1, FES, FYN, GAB2, GRAP, GRAP2, GRB7, LCK, PTPRU, SOCS6, SRC, STAT1, STAT5A, STAT5B, YES1.
KIT is inhibited by (-) [inhibition, same complex, shared input] PTPN11, PTPN6.